Pathway figure: ITC effects on the Nrf2 pathway and their anti-inflammatory actions
Paper: Glucosinolate Metabolites and Brain Health: An Updated Review on Their Potential Benefits in Neurodegenerative, Neurodevelopmental, and Psychiatric Disorders. Claudia Muscarà, et al. Antioxidants (Basel). 2025 Jul;14(7). PMC12291864, F3
Candidate Homo sapiens genes, from OCR of the figure and alias matching: KEAP1, GABPA, NFE2L2, NFKB1, ATP8A2, HMOX1, GCLC, IL1B, IL6, TNF

Caption: Overview of ITC effects on the Nrf2 pathway and their anti-inflammatory actions. Both antioxidant and anti-inflammatory properties mediate their neuroprotective actions. However, in neurodegenerative diseases, the dominant mechanism of ITCs involves antioxidant actions, while in neurological disorders the immunoregulatory effect is prevalent
